# 3-Epihydroxy-2'-deoxymugineic acid
KEGG compound C15502

Properties
  Formula: C12H20N2O8
  Exact mass: 320.1220
  Mol weight: 320.30

Reactions
  2'-Deoxymugineic acid + 2-Oxoglutarate + Oxygen <=> 3-Epihydroxy-2'-deoxymugineic acid + Succinate + CO2 (R07187, EC 1.14.11.25)
  3-Epihydroxy-2'-deoxymugineic acid + 2-Oxoglutarate + Oxygen <=> 3-Epihydroxymugineic acid + Succinate + CO2 (R12826, EC 1.14.11.24)

Pathways
  Biosynthesis of various plant secondary metabolites (map00999)
  Metabolic pathways (map01100)
  Biosynthesis of secondary metabolites (map01110)

Modules
  Mugineic acid biosynthesis, methionine => 3-epihydroxymugineic acid (M00953)

Cross-references
  PubChem: 17396494
  ChEBI: 38159
  J-GLOBAL: J1.085.650G
